A lipid-related gene of Drosophila melanogaster (LIPID MAPS Proteome Database).

GO function: sphingolipid delta-4 desaturase activity (IDA); stearoyl-CoA 9-desaturase activity (IEA)
GO process: lipid metabolic process (IEA); spermatogenesis (IMP); spindle assembly involved in male meiosis (IMP)
GO component: contractile ring (IDA); mitochondrion (IDA); plasma membrane (ISS); Nebenkern (IDA)
Domains: Fatty acid desaturase, type 1

The entry described above is ifc, infertile crescent (Drosophila melanogaster).